Pathway figure: Overview of BCAA catabolic pathway
Paper: Maple syrup urine disease: mechanisms and management. Patrick R Blackburn, et al. Appl Clin Genet. 2017;10:57-66. PMC5593394, F1
Possible Homo sapiens genes, matched automatically to the figure's text: BCKDK, PPM1K

Caption: Overview of BCAA catabolic pathway. The BCAAs undergo transamination that is catalyzed by the branched-chain aminotransferase (BCAT) and requires α- ketoglutarate, leading to the production of the α-ketoacids KIC, KMV, and KIV. These intermediates then undergo oxidative decarboxylation, catalyzed by the BCKAD complex.Abbreviations: KIC, α-ketoisocaproic acid; KIV, α-ketoisovaleric acid; KMV, α-keto-β-methylvaleric acid; Glu, glutamate; BCAAs, branched-chain amino acids; BCKAD, branched-chain α-ketoacid dehydrogenase.
